Interleukin-6 (gene IL6, UniProt P51494, HMDBP14620); also called IL-6

Organism: Macaca mulatta
Specific function: Cytokine with a wide variety of biological functions in immunity, tissue regeneration, and metabolism. Binds to IL6R, then the complex associates to the signaling subunit IL6ST/gp130 to trigger the intracellular IL6-signaling pathway. The interaction with the membrane-bound IL6R and IL6ST stimulates 'classic signaling', whereas the binding of IL6 and soluble IL6R to IL6ST stimulates 'trans-signaling'. Alternatively, 'cluster signaling' occurs when membrane-bound IL6:IL6R complexes on transmitter cells activate IL6ST receptors on neighboring receiver cells.IL6 is a potent inducer of the acute phase response. Rapid production of IL6 contributes to host defense during infection and tissue injury, but excessive IL6 synthesis is involved in disease pathology. In the innate immune response, is synthesized by myeloid cells, such as macrophages and dendritic cells, upon recognition of pathogens through toll-like receptors (TLRs) at the site of infection or tissue injury (By similarity). In the adaptive immune response, is required for the differentiation of B cells into immunoglobulin-secreting cells. Plays a major role in the differentiation of CD4(+) T cell subsets. Essential factor for the development of T follicular helper (Tfh) cells that are required for the induction of germinal-center formation. Required to drive naive CD4(+) T cells to the Th17 lineage. Also required for proliferation of myeloma cells and the survival of plasmablast cells (By similarity).Acts as an essential factor in bone homeostasis and on vessels directly or indirectly by induction of VEGF, resulting in increased angiogenesis activity and vascular permeability. Induces, through 'trans-signaling' and synergistically with IL1B and TNF, the production of VEGF. Involved in metabolic controls, is discharged into the bloodstream after muscle contraction increasing lipolysis and improving insulin resistance (By similarity). 'Trans-signaling' in central nervous system also regulates energy and glucose homeostasis. Mediates, through GLP-1, crosstalk between insulin-sensitive tissues, intestinal L cells and pancreatic islets to adapt to changes in insulin demand (By similarity). Also acts as a myokine (By similarity). Plays a protective role during liver injury, being required for maintenance of tissue regeneration (By similarity). Also has a pivotal role in iron metabolism by regulating HAMP/hepcidin expression upon inflammation or bacterial infection (By similarity). Through activation of IL6ST-YAP-NOTCH pathway, induces inflammation-induced epithelial regeneration (By similarity).
Domains: IL6 (PF00489)

Associated metabolites
Hepcidin

Gene Ontology
Biological process: glucose homeostasis; acute-phase response; regulation of insulin secretion; response to activity; interleukin-6-mediated signaling pathway; regulation of glucagon secretion; hepatocyte proliferation; liver regeneration; positive regulation of receptor signaling pathway via STAT; T-helper 17 cell lineage commitment; vascular endothelial growth factor production
Cellular component: extracellular space
Molecular function: growth factor activity; cytokine activity; interleukin-6 receptor binding

References
PMID 7561102